Curated chemical-gene interactions, Comparative Toxicogenomics Database
Organism: Mus musculus

Interactions in context:
- [APP protein mutant form co-treated with PSEN1 protein mutant form] results in decreased abundance of the compound (PMID 39172838)
- PF-06840003 inhibits the reaction [[APP protein mutant form co-treated with PSEN1 protein mutant form] results in decreased abundance of the compound] (PMID 39172838)
- the compound inhibits the reaction [SLC29A1 protein results in increased uptake of Uridine] (PMID 11085929)
- the compound inhibits the reaction [SLC29A2 protein results in increased uptake of Uridine] (PMID 11085929)

Effects on cell and tissue processes:
- [Homocysteine results in increased ADP catabolic process] which results in decreased abundance of the compound, in Peritoneum, Macrophages, Cells, Cultured (PMID 24055814)
- [Homocysteine results in increased AMP catabolic process] which results in decreased abundance of the compound, in Peritoneum, Macrophages, Cells, Cultured (PMID 24055814)
- [Homocysteine results in increased ATP metabolic process] which results in decreased abundance of the compound, in Peritoneum, Macrophages, Cells, Cultured (PMID 24055814)
- [bisphenol AF affects cellular response to xenobiotic stimulus] which results in increased abundance of the compound, in Liver (PMID 30145421)
- [bisphenol S affects cellular response to xenobiotic stimulus] which results in increased abundance of the compound, in Liver (PMID 30145421)
- [bisphenol S affects inosine metabolic process] which results in increased abundance of the compound, in Liver (PMID 31778932)
- [Endosulfan affects inosine metabolic process] which results in decreased abundance of the compound, in Testis (PMID 30502743)
- [[Benzo(a)pyrene co-treated with 4-(N-methyl-N-nitrosamino)-1-(3-pyridyl)-1-butanone] affects metabolic process] which affects the abundance of the compound, in Feces (PMID 33939976)
- [[Glucose co-treated with imeglimin] affects purine nucleoside metabolic process] which results in decreased abundance of the compound, in Islets of Langerhans (PMID 40638403)
- 5,7-dimethoxycoumarin inhibits the reaction [[Vincristine affects regulation of neurotransmitter secretion] which affects the abundance of the compound], in Frontal Lobe, Hippocampus (PMID 37920212)
- [Vincristine affects regulation of neurotransmitter secretion] which affects the abundance of the compound, in Frontal Lobe, Hippocampus (PMID 37920212)

Compound: Inosine (MeSH D007288)
